Organism: Burkholderia cenocepacia (strain ATCC BAA-245 / DSM 16553 / LMG 16656 / NCTC 13227 / J2315 / CF5610) (Burkholderia cepacia (strain J2315))

Sub-pathway: (S)-tetrahydrodipicolinate from L-aspartate
Step 4 of 4: 4-hydroxy-tetrahydrodipicolinate reductase, gene dapB (BceJ2315_33140), UniProt B4EEW4, EC 1.17.1.8
  (S)-2,3,4,5-tetrahydrodipicolinate + NAD(+) + H2O = (2S,4S)-4-hydroxy-2,3,4,5-tetrahydrodipicolinate + NADH + H(+) [RHEA:35323]
  (S)-2,3,4,5-tetrahydrodipicolinate + NADP(+) + H2O = (2S,4S)-4-hydroxy-2,3,4,5-tetrahydrodipicolinate + NADPH + H(+) [RHEA:35331]
  Location: Cytoplasm
  Evidence for the pathway: by sequence model

Sub-pathway: LL-2,6-diaminopimelate from (S)-tetrahydrodipicolinate (succinylase route)
Step 1 of 3: 2,3,4,5-tetrahydropyridine-2,6-dicarboxylate N-succinyltransferase, gene dapD (BceJ2315_20630), UniProt B4ECP1, EC 2.3.1.117
  (S)-2,3,4,5-tetrahydrodipicolinate + succinyl-CoA + H2O = (S)-2-succinylamino-6-oxoheptanedioate + CoA [RHEA:17325]
  Location: Cytoplasm
  Evidence for the pathway: by sequence model
Step 3 of 3: Succinyl-diaminopimelate desuccinylase, gene dapE (BceJ2315_20650), UniProt B4ECP3, EC 3.5.1.18
  N-succinyl-(2S,6S)-2,6-diaminopimelate + H2O = (2S,6S)-2,6-diaminopimelate + succinate [RHEA:22608]
  Cofactors: Zn(2+), Co(2+)
  Function: Catalyzes the hydrolysis of N-succinyl-L,L-diaminopimelic acid (SDAP), forming succinate and LL-2,6-diaminopimelate (DAP), an intermediate involved in the bacterial biosynthesis of lysine and meso-diaminopimelic acid, an essential component of bacterial cell walls.
  Evidence for the pathway: by sequence model

Pathway: L-lysine biosynthesis via DAP pathway (amino-acid biosynthesis) in Burkholderia cenocepacia (strain ATCC BAA-245 / DSM 16553 / LMG 16656 / NCTC 13227 / J2315 / CF5610) (Burkholderia cepacia (strain J2315)).
